Compound: 2-Bromoacetaldehyde
KEGG compound C14870

## Properties
* Formula: C2H3BrO
* Exact mass: 121.9367
* Mol weight: 122.9486

## Reactions
* 1,2-Dibromoethane + NADPH + Oxygen + H+ <=> 2-Bromoacetaldehyde + NADP+ + H2O + Hydrobromic acid (R07112, EC 1.14.14.-)
* 2-Bromoacetaldehyde + Glutathione <=> S-(Formylmethyl)glutathione + Hydrobromic acid (R07116, EC 2.5.1.18)

## Pathways
* Metabolism of xenobiotics by cytochrome P450 (map00980)

## Cross-references
* CAS: 17157-48-1
* PubChem: 17395868
* ChEBI: 34263
* NIKKAJI: J330.645C
